# Find-me signal (LPC)
KEGG network element N01748, Homo sapiens
Type: Reference

## Definition
CASP3 -> PLA2G6 -> LPC(inner) -- ABCA1 -> LPC(outer) -> GPR132

## Steps
1) CASP3 activates PLA2G6.
2) PLA2G6 leads to LPC(inner) (1-Acyl-sn-glycero-3-phosphocholine).
3) LPC(inner) is converted or moved to LPC(outer) (1-Acyl-sn-glycero-3-phosphocholine) by ABCA1.
4) LPC(outer) activates GPR132.

## Metabolites
* 1-Acyl-sn-glycero-3-phosphocholine (C04230)

## Genes
* CASP3; caspase 3 (GeneID 836)
* PLA2G6; phospholipase A2 group VI (GeneID 8398)
* ABCA1; ATP binding cassette subfamily A member 1 (GeneID 19)
* GPR132; G protein-coupled receptor 132 (GeneID 29933)

## Network maps
* Efferocytosis (nt06535)

## Pathways
* Efferocytosis (hsa04148)

## References
* Li Y et al. Macrophage Efferocytosis in Cardiac Pathophysiology and Repair. Shock 55:177-188 (2021) doi:10.1097/SHK.0000000000001625
* Peter C et al. Release of lysophospholipid 'find-me' signals during apoptosis requires the ATP-binding cassette transporter A1. Autoimmunity 45:568-73 (2012) doi:10.3109/08916934.2012.719947
* Lauber K et al. Apoptotic cells induce migration of phagocytes via caspase-3-mediated release of a lipid attraction signal. Cell 113:717-30 (2003) doi:10.1016/s0092-8674(03)00422-7
* Medina CB and Ravichandran KS. Do not let death do us part: 'find-me' signals in communication between dying cells and the phagocytes. Cell Death Differ 23:979-89 (2016) doi:10.1038/cdd.2016.13
